L-proline biosynthesis in Mannheimia succiniciproducens (strain KCTC 0769BP / MBEL55E)

Class: Amino-acid biosynthesis

Sub-pathway: L-glutamate 5-semialdehyde from L-glutamate
Step 1 of 2: Glutamate 5-kinase, gene proB (MS1862), UniProt Q65RE1, EC 2.7.2.11
  L-glutamate + ATP = L-glutamyl 5-phosphate + ADP [RHEA:14877]
  Location: Cytoplasm
  Function: Catalyzes the transfer of a phosphate group to glutamate to form L-glutamate 5-phosphate.
  Evidence for the pathway: by sequence model
Step 2 of 2: Gamma-glutamyl phosphate reductase, gene proA (MS1604), UniProt Q65S49, EC 1.2.1.41
  L-glutamate 5-semialdehyde + phosphate + NADP(+) = L-glutamyl 5-phosphate + NADPH + H(+) [RHEA:19541]
  Location: Cytoplasm
  Function: Catalyzes the NADPH-dependent reduction of L-glutamate 5-phosphate into L-glutamate 5-semialdehyde and phosphate. The product spontaneously undergoes cyclization to form 1-pyrroline-5-carboxylate.
  Evidence for the pathway: by sequence model
